FAB1 (SGD:S000001915)
GO-CAM causal activity model. Organism: Saccharomyces cerevisiae S288C.

Annotated activities:
- FAB1 has 1-phosphatidylinositol-3-phosphate 5-kinase activity [direct assay: PMID 9811604]
- FAB1 acts in phosphatidylinositol phosphate biosynthetic process [direct assay: PMID 9811604]
- FAB1 has phosphatidylinositol-3-phosphate binding [direct assay: PMID 9702203]
- FAB1 has zinc ion binding [automatically integrated combinatorial: PMID 30358795]
Other statements:
- FAB1 (located in endosome membrane) [direct assay: PMID 11889142]
- FAB1 (located in fungal-type vacuole membrane) [direct assay: PMID 11889142]
- FAB1 (located in mitochondrion) [high throughput direct assay: PMID 16823961]
- FAB1 (part of PAS complex) [direct assay: PMID 19037259]